Gnididin
KEGG compound C09096

Properties:
  Formula: C37H44O10
  Exact mass: 648.2934
  Mol weight: 648.74

Classification:
  Phytochemical compounds > Terpenoids > Diterpenoids (C20) > Daphnanes

Cross-references:
  CAS: 55306-11-1
  PubChem: 11288
  KNApSAcK: C00003431
  NIKKAJI: J13.224A
